# TDP-4-oxo-6-deoxy-alpha-D-glucose-3,4-oxoisomerase (dTDP-3-dehydro-6-deoxy-alpha-D-glucopyranose-forming)
EC 5.3.2.4
Class: Isomerases > Intramolecular oxidoreductases > Interconverting keto- and enol-groups
Systematic name: dTDP-4-dehydro-6-deoxy-alpha-D-glucopyranose:dTDP-3-dehydro-6-deoxy-alpha-D-glucopyranose isomerase
Also called: TDP-4-keto-6-deoxy-D-glucose-3,4-ketoisomerase (ambiguous); Tyl1a; dTDP-4-keto-6-deoxy-D-glucose-3,4-ketoisomerase (ambiguous)

Reaction:
- dTDP-4-dehydro-6-deoxy-alpha-D-glucopyranose = dTDP-3-dehydro-6-deoxy-alpha-D-glucopyranose

Reactions in KEGG:
- dTDP-4-oxo-6-deoxy-D-glucose <=> dTDP-3-oxo-6-deoxy-D-glucose (R06424)

Substrates:
- dTDP-4-dehydro-6-deoxy-alpha-D-glucopyranose

Products:
- dTDP-3-dehydro-6-deoxy-alpha-D-glucopyranose

Pathways:
- Polyketide sugar unit biosynthesis (map00523)
- O-Antigen nucleotide sugar biosynthesis (map00541)
- Metabolic pathways (map01100)
- Biosynthesis of secondary metabolites (map01110)

Comment:
- The enzyme is involved in biosynthesis of D-mycaminose.

Orthologs:
- TDP-4-oxo-6-deoxy-alpha-D-glucose-3,4-oxoisomerase (qdtA, K24249)
- TDP-4-oxo-6-deoxy-alpha-D-glucose-3,4-oxoisomerase (tyl1a, K19853)

History:
- EC 5.3.2.4 created 2011

References:
- Melancon CE 3rd et al. Characterization of TDP-4-keto-6-deoxy-D-glucose-3,4-ketoisomerase from the D-mycaminose biosynthetic pathway of Streptomyces fradiae: in vitro activity and substrate specificity studies. Biochemistry 46:577-90 (2007) PMID:17209568
